A human disease entry

[Genes]
- NLRP3 (NLR family pyrin domain containing 3)

[Pathways]
- NOD-like receptor signaling pathway (hsa04621)

[Networks]
- NLR signaling (nt06521)

Name of this disease: Muckle-Wells syndrome
KEGG disease H02555
Category: Immune system disease

Muckle-Wells syndrome (MWS) is a rare inherited autoinflammatory disease characterized by fevers, rashes, arthralgia, conjunctivitis, and sensorineural hearing loss. In MWS, NLRP3 gene mutations are associated with excessive interleukin-1 release. MWS is part of a spectrum of cryopyrin-associated periodic syndrome (CAPS).

[Parent group]
- Cryopyrin associated periodic syndrome

[Classification]
- Human diseases in ICD-11 classification > 04 Diseases of the immune system > Autoinflammatory disorders > 4A60  Monogenic autoinflammatory syndromes
- Pathway-based classification of diseases > Immune system > nt06521  NLR signaling

[Cross-references]
- ICD-11: 4A60.1
- MeSH: D056587
- OMIM: 191900

[References]
- Azevedo SRL and Peixoto DFM. Muckle-Wells syndrome: manifestations and diagnosis in four generations of a Portuguese family. World J Pediatr 16:541-542 (2020) doi:10.1007/s12519-020-00358-0
- Kuemmerle-Deschner JB et al. Hearing loss in Muckle-Wells syndrome. Arthritis Rheum 65:824-31 (2013) doi:10.1002/art.37810
- Kuemmerle-Deschner JB et al. NLRP3 E311K mutation in a large family with Muckle-Wells syndrome--description of a heterogeneous phenotype and response to treatment. Arthritis Res Ther 13:R196 (2011) doi:10.1186/ar3526
